Pathway: 4-amino-4-deoxy-beta-L-arabinose-lipid A biosynthesis
Organism: Yersinia pseudotuberculosis serotype O:1b (strain IP 31758)

Class: Lipopolysaccharide metabolism

Member: Undecaprenyl phosphate-alpha-4-amino-4-deoxy-L-arabinose arabinosyl transferase, gene arnT (YpsIP31758_1729), UniProt A7FHH6, EC 2.4.2.43
  4-amino-4-deoxy-alpha-L-arabinopyranosyl di-trans,octa-cis-undecaprenyl phosphate + lipid IVA = lipid IIA + di-trans,octa-cis-undecaprenyl phosphate.
  Location: Cell inner membrane; Multi-pass membrane protein
  Function: Catalyzes the transfer of the L-Ara4N moiety of the glycolipid undecaprenyl phosphate-alpha-L-Ara4N to lipid A. The modified arabinose is attached to lipid A and is required for resistance to polymyxin and cationic antimicrobial peptides.
  Evidence for the pathway: by sequence model
